5-N(alpha)-glycyl-dTMP in DNA + A + H2O = 5-aminomethyl-dUMP in DNA + glyoxylate + AH2
Rhea reaction RHEA:71559

Left side:
- 5-N(alpha)-glycyl-dTMP in DNA: GENERIC:18040; reactive part 5-N(alpha)-glycyl-dTMP residue (CHEBI:190919)
- A [hydrogen acceptor]: CHEBI:13193; formula R, charge 0; SMILES *
- H2O [water]: CHEBI:15377; formula H2O, charge 0; SMILES O
Right side:
- 5-aminomethyl-dUMP in DNA: GENERIC:18044; reactive part 5-aminomethyl-dUMP residue (CHEBI:190926)
- glyoxylate: CHEBI:36655; formula C2HO3, charge -1; SMILES O=CC(=O)[O-]
- AH2 [hydrogen donor]: CHEBI:17499; formula H2R, charge 0; SMILES [H]*[H]
Reaction SMILES (left to right): *O[C@H]1C[C@H](N2C=C(C[NH2+]CC(=O)[O-])C(=O)NC2=O)O[C@@H]1COP(*)(=O)[O-].*.[H]O[H]>>*O[C@H]1C[C@H](N2C=C(C[NH3+])C(=O)NC2=O)O[C@@H]1COP(*)(=O)[O-].[H]C(=O)C(=O)[O-].[H]*[H]
Status: approved, chemically balanced.

Enzymes curated in Swiss-Prot (1 proteins, 1 organisms):
- Pseudomonas phage PaMx11: PaMx11_47, Flavin-dependent lyase (A0A0S0N8M3; experimental; PMID:34522950)

Literature: PMID:34522950
